Pathway figure: CAM photosynthetic pathway in drought-tolerant crops
Paper: Advancements in Sustainable Livestock Feed: Harnessing Drought-Tolerant Crops. Sipho Tonisi, et al. Animals (Basel). 2026 Mar;16(5). PMC12985175, F3

Caption: CAM photosynthetic pathway in drought-tolerant crops. Abbreviations of metabolites; PEP = phosphoenolpyruvate, NAD = Nicotinamide Adenine Dinucleotide, NADH = Nicotinamide Adenine Dinucleotide plus Hydrogen, ADP = Adenosine Diphosphate, ATP = Adenosine Triphosphate, FAD = Flavin-Adenine Dinucleotide, FADH2 = Dihydroflavine-Adenine Dinucleotide, RuBP = Ribulose-1,5-bisphosphate, NADPH = Nicotinamide Adenine Dinucleotide Phosphate (reduced), NADP+ = Nicotinamide adenine dinucleotide phosphate (oxidized), G3P = Glyceraldehyde-3-phosphate, 3-PGA = 3-Phosphoglyceric acid. Created in BioRender. SPAR (2026) https://BioRender.com/8n4roh5 (accessed on 23 February 2026)
